TNNC1: pathway-derived functional interactions
Reactome functional interaction network. Organism: Homo sapiens.

- TNNC1 is acted on by [catalysis, same complex, shared input] MYH3, MYH6, MYH8, MYL1, MYL2, MYL3, MYL4.
- TNNC1 is acted on by [expression control] ETS1, FLI1, JUN, KCNH2, NFKB1, SMAD2, SMAD3, SMAD4, SP1, SP3.
- TNNC1 is functionally linked, without direction, to [same complex] ACTN2, ACTN3, DES, DMD, MYBPC1, MYBPC2, MYBPC3, NEB, TCAP, TMOD1, TNNI1, TNNI2, TNNI3, TNNT1, TNNT2, TNNT3, TPM1, TPM2, TPM3, TPM4, TTN, VIM.